Ascorbic acid synthesis pathway in the presence of GULO or GULOP
Conservation of a Chromosome 8 Inversion and Exon Mutations Confirm Common Gulonolactone Oxidase Gene Evolution Among Primates, Including H. Neanderthalensis. Alexander Mansueto, et al. J Mol Evol. 2024 Apr 29;92(3). PMC11169010, F1

Ascorbic acid synthesis pathway in the presence of GULO or GULOP. Glucose is the starting carbohydrate for ascorbic acid synthesis. Phosphorylation of glucose by hexokinase forms glucose-6-phosphate which can be shuttled to the ascorbic acid synthesis pathway or used in glycolysis or the pentose phosphate pathway. In animals that have a functional GULO gene, the L-gulono-gamma lactone precursor is converted to ascorbate (vitamin C), but in animals with a GULOP gene, the pathway is non-functional. Those animals require dietary vitamin C and are prone to scurvy in its absence
